Complex: Potassium channel complex (Kcna1, Kcna2, Kcnab2)
Species: Rattus norvegicus
Database: CORUM
Description: Axonal K1 channels involved in normal spinal cord function are candidate targets for therapeutics, which improve sensorimotor function in spinal cord injury. Kv1.1, Kv1.2, and Kvb2 form heteromultimeric complexes at juxtaparanodal zones in myelinated fibers. The same complexes are also present in paranodal regions of some spinal cord axons, and staining with antibodies against Caspr, a component of the paranodal axoglial junction, overlaps with these paranodal K1 channels. This latter observation suggests a unique role for these channels in normal spinal cord function and may provide an explanation for the sensitivity of spinal cord to K1 channel blockers.
Synonyms: Kv1.1-Kv1.2-Kvb2 complex
Functions: potassium channel activity; potassium channel complex; potassium ion transmembrane transport; voltage-gated potassium channel complex
Cell line: adult rat spinal cord
Purification: coimmunoprecipitation; fluorescence technologies
Reference: PMID 11086297

Subunits (3):
- Kcna2 (potassium voltage-gated channel subfamily A member 2): Potassium voltage-gated channel subfamily A member 2
- Kcnab2 (potassium voltage-gated channel subfamily A regulatory beta subunit 2): Voltage-gated potassium channel subunit beta-2
- Kcna1 (potassium voltage-gated channel subfamily A member 1): Potassium voltage-gated channel subfamily A member 1
